Glutathione metabolism in Acetobacter pomorum
Subsystem of Ankrah2021 - Genome scale metabolic model of Drosophila gut microbe Acetobacter pomorum (BioModels MODEL2002040003), a genome-scale metabolic model of Acetobacter pomorum. It holds 3 reactions and 7 genes.

1. Glutathione oxidoreductase (GTHOr), EC 1.8.1.7
   Oxidized glutathione + H+ + NADPH ⇌ 2 Reduced glutathione + NADP+  (cytoplasm)
   Genes: ApDm4_2448

2. GTHRDH, EC 2.3.2.2
   Reduced glutathione + H2O → Cys-Gly + L-Glutamate  (cytoplasm)
   Genes: ApDm4_0120 or ApDm4_0424 or ApDm4_0513

3. Alanyl aminopeptidase (cys-gly) (AMPTASECG), EC 3.4.11.18, 3.4.11.15
   Cys-Gly + H2O → L-Cysteine + Glycine  (cytoplasm)
   Genes: ApDm4_0425 or ApDm4_2595 or ApDm4_2457